Enzyme: S-adenosyl-L-methionine:NAD+ aminocarboxypropyltransferase
EC 2.5.1.161
Class: Transferases > Transferring alkyl or aryl groups, other than methyl groups > Transferring alkyl or aryl groups, other than methyl groups (only sub-subclass identified to date)
Systematic name: S-adenosyl-L-methionine:NAD+ aminocarboxypropyltransferase
Also called: sbzP (gene name)

[Reaction]
  S-adenosyl-L-methionine + NAD+ = S-methyl-5'-thioadenosine + (4aR,7S)-2-(adenosyl(5')diphospho(5)ribosyl)-7-amino-4-carbamoyl-4a,5,6,7-tetrahydro-2H-cyclopenta[c]pyridine-7-carboxylate

[Reactions in KEGG]
  S-Adenosyl-L-methionine + NAD+ <=> 5'-Methylthioadenosine + (4aR,7S)-2-(Adenosyl(5')diphospho(5)ribosyl)-7-amino-4-carbamoyl-4a,5,6,7-tetrahydro-2H-cyclopenta[c]pyridine-7-carboxylate (R13435)

[Substrates]
  S-adenosyl-L-methionine; NAD+

[Products]
  S-methyl-5'-thioadenosine; (4aR,7S)-2-(adenosyl(5')diphospho(5)ribosyl)-7-amino-4-carbamoyl-4a,5,6,7-tetrahydro-2H-cyclopenta[c]pyridine-7-carboxylate

[Comment]
  The enzyme, isolated from the bacterium Streptomyces sp. NCIMB40513, participates in the biosynthesis of the monoterpene alkaloids altemicidin, SB-203207 and SB-203208.The enzyme catalyses a pyridoxal phosphate-dependent [3+2]-annulation reaction between S-adenosyl-L-methionine (SAM) and NAD+. It transfers an aminocarboxypropyl group that combines with the pyridinium moiety of NAD+ to create a pentacyclic ring, forming a 6-azatetrahydroindane scaffold.

[Orthologs]
  S-adenosyl-L-methionine:NAD+ aminocarboxypropyltransferase (sbzP, K27980)

[History]
  EC 2.5.1.161 created 2024

[References]
  Barra L et al. beta-NAD as a building block in natural product biosynthesis. Nature 600:754-758 (2021) PMID:34880494
